superpathway of heparan sulfate biosynthesis

Source: MetaCyc pathway diagram

Identifier: PWY-6564

Processes:
1. UDP-α-D-xylose + a [protein]-L-serine => H+ + UDP + a 3-O-(β-D-xylosyl)-L-seryl-[protein]
   catalysed by: XT-II; XT-I [endoplasmic reticulum membrane] (inhibited by heparin [endoplasmic reticulum membrane])
2. UDP-α-D-galactose + a 3-O-(β-D-xylosyl)-L-seryl-[protein] => UDP + H+ + a 3-O-[β-D-galactosyl-(1→4)-β-D-xylosyl]-L-seryl-[protein]
   catalysed by: XGPT [Golgi membrane]
3. a 3-O-[β-D-galactosyl-(1→4)-β-D-xylosyl]-L-seryl-[protein] + UDP-α-D-galactose => H+ + a 3-O-[β-D-galactosyl-(1→3)-β-D-galactosyl-(1→4)-β-D-xylosyl]-L-seryl-[protein] + UDP
   catalysed by: β-1,3-galactosyltransferase 6 [Golgi membrane]
4. a 3-O-[β-D-galactosyl-(1→3)-β-D-galactosyl-(1→4)-β-D-xylosyl]-L-seryl-[protein] + UDP-α-D-glucuronate => a 3-O-[β-D-GlcA-(1→3)-β-D-Gal-(1→3)-β-D-Gal-(1→4)-β-D-Xyl]-L-seryl-[protein] + UDP + H+
   catalysed by: galactosylgalactosylxylosylprotein 3-β-glucuronosyltransferase 3; galactosylgalactosylxylosylprotein 3-β-glucuronosyltransferase 1; galactosylgalactosylxylosylprotein 3-β-glucuronosyltransferase 2
5. UDP-N-acetyl-α-D-glucosamine + a 3-O-[β-D-GlcA-(1→3)-β-D-Gal-(1→3)-β-D-Gal-(1→4)-β-D-Xyl]-L-seryl-[protein] => UDP + H+ + a 3-O-[α-D-GlcNAc-(1→4)-β-D-GlcA-(1→3)-β-D-Gal-(1→3)-β-D-Gal-(1→4)-β-D-Xyl]-L-seryl-[protein]
   catalysed by: glucuronyl-galactosyl-proteoglycan 4-α-N-acetylglucosaminyltransferase 1
6. UDP-α-D-glucuronate + a 3-O-[α-D-GlcNAc-(1→4)-β-D-GlcA-(1→3)-β-D-Gal-(1→3)-β-D-Gal-(1→4)-β-D-Xyl]-L-seryl-[protein] => a 3-O-[β-D-GlcA-(1→3)-α-D-GlcNAc-(1→4)-β-D-GlcA-(1→3)-β-D-Gal-(1→3)-β-D-Gal-(1→4)-β-D-Xyl]-L-seryl-[protein] + H+ + UDP
   catalysed by: exostosin complex (exostosin-1, exostosin-2)
7. a 3-O-[β-D-GlcA-(1→3)-α-D-GlcNAc-(1→4)-β-D-GlcA-(1→3)-β-D-Gal-(1→3)-β-D-Gal-(1→4)-β-D-Xyl]-L-seryl-[protein] + UDP-N-acetyl-α-D-glucosamine => a 3-O-[α-D-GlcNAc-(1→4)-β-D-GlcA-(1→3)-α-D-GlcNAc-(1→4)-β-D-GlcA-(1→3)-β-D-Gal-(1→3)-β-D-Gal-(1→4)-β-D-Xyl]-L-seryl-[protein] + H+ + UDP
   catalysed by: exostosin complex (exostosin-1, exostosin-2); N-acetylglucosaminyl-proteoglycan 4-β-glucuronosyltransferase EXTL1
8. a 3-O-[α-D-GlcNAc-(1→4)-β-D-GlcA-(1→3)-α-D-GlcNAc-(1→4)-β-D-GlcA-(1→3)-β-D-Gal-(1→3)-β-D-Gal-(1→4)-β-D-Xyl]-L-seryl-[protein] => heparosan-[core protein]
9. H2O + a [heparan]-N-acetyl-α-D-glucosamine => acetate + a [heparan]-α-D-glucosamine + H+
   catalysed by: NDST-1 [Golgi membrane]; NDST-3; NDST-4; NDST-2
10. a [heparan]-α-D-glucosamine + PAPS => 3',5'-ADP + a [heparan sulfate]-α-D-N-sulfoglucosamine
   catalysed by: NDST-3; NDST-2; NDST-4; NDST-1 [Golgi membrane]
11. a [heparan sulfate]-α-D-N-sulfoglucosamine + PAPS => 3',5'-ADP + a [heparan sulfate]-α-D-N-sulfoglucosamine 6-O-sulfate + H+
   catalysed by: [heparan-sulfate]-6-O-sulfotransferase 2 [Golgi membrane]; [heparan-sulfate]-6-O-sulfotransferase 1 [Golgi membrane] (needs or is activated by protamine [Golgi membrane]) (inhibited by L-dithiothreitol [Golgi membrane]); [heparan-sulfate]-6-O-sulfotransferase 3 [Golgi membrane]
12. a [heparan sulfate]-α-D-N-sulfoglucosamine 6-O-sulfate + PAPS => H+ + 3',5'-ADP + a [heparan sulfate]-α-D-N-sulfoglucosamine 3,6-O-bissulfate
   catalysed by: [heparan sulfate]-glucosamine 3-O-sulfotransferase 1 [Golgi lumen]
13. PAPS + a [heparan sulfate]-α-D-N-sulfoglucosamine => a [heparan sulfate]-α-D-N-sulfoglucosamine 3-O-sulfate + H+ + 3',5'-ADP
   catalysed by: [heparan sulfate]-glucosamine 3-O-sulfotransferase 2 [Golgi membrane]
14. a [heparan sulfate]-α-D-N-sulfoglucosamine + PAPS => 3',5'-ADP + H+ + a [heparan sulfate]-α-D-N-sulfoglucosamine 3-O-sulfate
   catalysed by: [heparan sulfate]-glucosamine 3-O-sulfotransferase 1 [Golgi lumen]
15. PAPS + a [heparan]-α-D-glucosamine => a [heparan sulfate]-α-D-glucosamine 3-sulfate + H+ + 3',5'-ADP
   catalysed by: [heparan sulfate]-glucosamine 3-O-sulfotransferase 3A1 [Golgi membrane]; [heparan sulfate]-glucosamine 3-O-sulfotransferase 3B1 [Golgi membrane]
16. a [heparan-sulfate]-β-D-glucuronate => a [heparan sulfate]-α-L-iduronate
   catalysed by: heparosan-N-sulfate-glucuronate 5-epimerase [Golgi membrane]
17. a [heparan sulfate]-α-L-iduronate + PAPS => a [heparan-sulfate]-2-O-sulfo-α-L-iduronate + 3',5'-ADP + H+
   catalysed by: 2OST [Golgi membrane]
